A biochemical reaction

Equation
3'-Phosphoadenylyl sulfate + Thiol <=> Adenosine 3',5'-bisphosphate + S-Alkyl thiosulfate

Compounds
3'-Phosphoadenylyl sulfate (C00053, C10H15N5O13P2S)
Adenosine 3',5'-bisphosphate (C00054, C10H15N5O10P2)
Thiol (C00145, HSR)
S-Alkyl thiosulfate (C02885, HS2O3R)

Substrate-product pairs
3'-Phosphoadenylyl sulfate / Adenosine 3',5'-bisphosphate (RC00007)
Thiol / S-Alkyl thiosulfate (RC00473)

The reaction described above: 3'-phosphoadenylylsulfate:thiol S-sulfotransferase
KEGG reaction R01236

Enzymes
thiol sulfotransferase (EC 2.8.2.16)

Cross-references
RHEA: 14640
